Kinetic measurements of one enzymatic reaction
Vitis vinifera: trans-resveratrol di-O-methyltransferase (EC 2.1.1.240), ROMT (B6VJS4). Source: A stress-inducible resveratrol O-methyltransferase involved in the biosynthesis of pterostilbene in grapevine (PMID 18799660).
  - forward direction; tissue leaf; rate law Michaelis-Menten; recombinant; kcat 0.062 ± 0.003 s^-1, Km(trans-Resveratrol) 1.2e-05 ± 4e-06 M, concentration(trans-Resveratrol) 5e-06 to 0.001 M, specific enz. activity 7.86e-07 ± 3e-08 katal g^-1, kcat/Km(trans-Resveratrol) 5160 ± 254 M^-1 s^-1, concentration(S-Adenosyl-L-methionine) 3.5e-05 M

Reaction: S-Adenosyl-L-methionine + trans-Resveratrol <-> S-Adenosyl-L-homocysteine + Pterostilbene (SABIO-RK)